# Ribosome-associated complex
Organism: Saccharomyces cerevisiae S288C
Complex Portal accession: CPX-1743
Assembly: Heterodimer

Chaperone complex involved in regulation of accurate translation termination and in folding or maintaining nascent polypeptides in a folding-competent state. RAC stimulates the ATPase activity of the ribosome-associated pool of Hsp70-type chaperones SSB1/SSB2 that bind to the nascent polypeptide chain.

Properties: Complex m.w.=126,000 Da

Gene Ontology: chaperone complex (GO:0101031); ribosome binding (GO:0043022); unfolded protein binding (GO:0051082); 'de novo' cotranslational protein folding (GO:0051083); regulation of translational fidelity (GO:0006450); protein folding (GO:0006457)

Components:
1. ZUO1 (Zuotin, UniProt P32527), 1 copy
2. SSZ1 (Ribosome-associated complex subunit SSZ1, UniProt P38788), 1 copy

Evidence: physical interaction evidence used in manual assertion (ECO:0000353); intact:EBI-2479003
References: PMID 11274393